# Blood group B antigen type 4 (Globo-B) biosynthesis
KEGG network element N01703, Homo sapiens
Type: Reference

Definition:
TypeIVH(Globo-H) -- ABO*B -> TypeIVB(Globo-B)

Steps:
Step 1: TypeIVH(Globo-H) (Globo-H) is converted or moved to TypeIVB(Globo-B) (Globo-B) by ABO*B (ABO*).

Variants:
* 28v2 (ABO*B)  ABO B allele

Metabolites:
* Globo-H (G00099)
* Globo-B (G13341)

Genes:
* ABO; ABO, alpha 1-3-N-acetylgalactosaminyltransferase and alpha 1-3-galactosyltransferase (GeneID 28)

Network maps:
* Blood group carbohydrate antigen biosynthesis (nt06035)

Pathways:
* Glycosphingolipid biosynthesis - globo and isoglobo series (hsa00603)

References:
* Hakomori S. Organization and function of glycosphingolipids in membrane. Proc Jpn Acad Ser B Phys Biol Sci 81:189-203 (2005) doi:10.2183/pjab.81.189
